ptsH to ptsI operon
Bacillus subtilis 168, SubtiWiki

Genes in order:
1. ptsH (BSU_13900): histidine-containing phosphocarrier protein HPr of the PTS
2. ptsI (BSU_13910): phosphotransferase system (PTS) enzyme I

Antitermination: glcT
Sigma factor: sigA
Negative regulation: stringent response
